MIR650 (microRNA 650)
Signalling relations curated in SPIKE. Organism: Homo sapiens.

- Downstream: MIR650 inhibits (-) ING4. Luciferase activity assay [Zhang 2010, PMID 20381459]